TLR2: innate immunity interactions
Curated in InnateDB. Organism: Homo sapiens.

- TLR1 physically associates with TLR2 (physical association). pull down, PMID 22673208
- TLR2 physically associates with CD14 (physical association; CD14 DNA). anti tag coimmunoprecipitation, epithelial cell, embryonic kidney cell line, PMID 10395652
- TLR2 physically associates with MYD88 (physical association). coimmunoprecipitation, epithelial cell, embryonic kidney cell line, PMID 22673208
- TLR2 physically associates with MYD88 (physical association). pull down, PMID 22673208
- TLR2 physically associates with TIRAP (MAL) (physical association). coimmunoprecipitation, epithelial cell, embryonic kidney cell line, PMID 22673208
- TLR2 physically associates with TIRAP (MAL) (physical association). pull down, PMID 22673208